Bcar1 (MGI:MGI:108091)
GO-CAM causal activity model. Organism: Mus musculus.

Annotated activities:
- Bcar1 acts causally upstream of or within cell migration [PMID 15728191]
Other statements:
- Bcar1 (located in actin cytoskeleton) [PMID 11864995]
- Bcar1 (located in focal adhesion) [PMID 15728191]
- Bcar1 (located in lamellipodium) [PMID 15728191]